9,15,9'-tricis-zeta-Carotene (cpd21010) in ModelSEED biochemistry

formula C40H60, charge 0, mass 540.0; SMILES CC(C)=CCC/C(C)=C/CC/C(C)=C\C=C\C(C)=C\C=C/C=C(C)/C=C/C=C(/C)CC/C=C(\C)CCC=C(C)C; InChIKey BIWLELKAFXRPDE-LMARSQGMSA-N

Synonyms: (6E,10Z,12E,14E,16Z,18E,20E,22Z,26E)-2,6,10,14,19,23,27,31-octamethyldotriaconta-2,6,10,12,14,16,18,20,22,26,30-undecaene; 9,15,9'-cis-zeta-carotene; 9,15,9'-tri-cis-zeta-carotene; 9,9',15-tri-cis-zeta-carotene; 9-cis,9'-cis,15-cis-7,8,7',8'-tetrahydro-psi,psi-carotene

KEGG C19764; MetaCyc CPD-7535; ChEBI 48717

Formed in:
- 15-cis-Phytoene + 2 Plastoquinone <=> 2 Plastoquinol + 9,15,9'-tricis-zeta-Carotene (rxn16495, EC 1.3.5.5)
- Plastoquinone + 15,9'-dicis-Phytofluene <=> Plastoquinol + 9,15,9'-tricis-zeta-Carotene (rxn16497, EC 1.3.5.5)
- Plastoquinone A + 15,9'-dicis-phytofluene <=> Plastoquinol-9 + 9,15,9'-tricis-zeta-Carotene (rxn28894, EC 1.3.5.5)
- 4 H+ + 15-cis-Phytoene + 2 Plastoquinone A <=> 9,15,9'-tricis-zeta-Carotene + 2 plastoquinol A (rxn37616, EC 1.3.5.5)
- 2 H+ + Plastoquinone A + 15,9'-dicis-Phytofluene <=> 9,15,9'-tricis-zeta-Carotene + plastoquinol A (rxn37622, EC 1.3.5.5)
- 15-cis-Phytoene + 2 a plastoquinone <=> 9,15,9'-tricis-zeta-Carotene + 2 a plastoquinol (rxn49945)
- 15,9'-dicis-Phytofluene + a plastoquinone <=> 9,15,9'-tricis-zeta-Carotene + a plastoquinol (rxn52226)
Consumed in:
- 9,15,9'-tricis-zeta-Carotene <=> 9,9'-Di-cis-zeta-carotene (rxn16498, EC 5.2.1.12)
- 2 Plastoquinol-9 + 9,15,9'-tricis-zeta-Carotene => 15-cis-Phytoene + 2 Plastoquinone A (rxn21666, EC 1.3.5.5)
- Plastoquinol-9 + 9,15,9'-tricis-zeta-Carotene => Plastoquinone A + 15,9'-dicis-Phytofluene (rxn22683)